A lipid-related gene of Danio rerio (LIPID MAPS Proteome Database).

Similarity: Belongs to the calycin superfamily. Fatty-acid binding protein (FABP) family.
GO function: lipid binding (IEA); transporter activity (IEA)
GO process: hindbrain morphogenesis (IGI); regulation of retinoic acid receptor signaling pathway (IGI)
Domains: Calycin; Calycin-like; Cytosolic fatty-acid binding; Lipocalin/cytosolic fatty-acid binding domain

This is crabp2a, cellular retinoic acid binding protein 2, a (Danio rerio).